E3 ubiquitin ligase: LNX1 (ligand of numb-protein X 1)
Species: Homo sapiens
Database: UbiBrowser, known E3 ligase substrates
Description: E3 family: RING

Substrates (14):
- CD8A (CD8 subunit alpha): PMID 22045731
- CLDN17 (claudin 17): PMID 22889411
- GIPR (gastric inhibitory polypeptide receptor): PMID 22889411
- GJD2 (gap junction protein delta 2): Furthermore, cotransfection of cultured cells with Cx36 and E3 ubiquitin ligase-competent LNX1 and LNX2 isoforms led to loss of Cx36-containing gap junctions between cells, whereas these junctions persisted following transfection with isoforms of these proteins that lack ligase activity.; PMID 30295974
- GRIN1 (glutamate ionotropic receptor NMDA type subunit 1): PMID 22889411
- HTR2B (5-hydroxytryptamine receptor 2B): PMID 22889411
- KCNA4 (potassium voltage-gated channel subfamily A member 4): PMID 22889411
- NUMB (NUMB endocytic adaptor protein): Deletion of LNX PDZ1 domain resulted in loss of ubiquitylation and subsequent degradation of the PTBi form of Numb; PMID 14990566
- PBK (PDZ binding kinase): We further revealed that the LNX1-mediated ubiquitination and degradation of PBK inhibited cell proliferation and enhanced sensitivity to doxorubicin-induced apoptosis; PMID 22889411
- PQBP1 (polyglutamine binding protein 1): PMID 22889411
- RSL1D1 (ribosomal L1 domain containing 1): PMID 22889411
- SRC (SRC proto-oncogene, non-receptor tyrosine kinase): Moreover, c-Src itself is ubiquitinated by LNX1, suggesting an interdependent regulation of c-Src and LNX1; PMID 17936276
- SUFU (SUFU negative regulator of hedgehog signaling): We further show that the E3 ubiquitin ligase LNX1 plays a critical role in the SNEP1-mediated degradation of SuFu; PMID 33608498
- ZBTB8A (zinc finger and BTB domain containing 8A): PMID 19668196
